Enzyme: CSK (C-terminal Src kinase)
Organism: Homo sapiens
Source: iPTMnet

Substrates (phosphorylation sites) (21):
- RGS16 (regulator of G protein signaling 16): Y168 (HPRD); PMID 11602604, 12588871
- MUC1 (mucin 1, cell surface associated): Y1229 (UniProt); PMID 11152665
- RIPK2 (receptor interacting serine/threonine kinase 2): Y381 (UniProt); PMID 21887730
- CSK (C-terminal Src kinase): Y304 (HPRD); Y304 (neXtProt); Y416 (UniProt); PMID 9148770, 1945408
- LCK (LCK proto-oncogene, Src family tyrosine kinase): Y505 (HPRD); Y505 (SIGNOR); Y505 (UniProt); PMID 12485116, 15144186, 16497976, 18691976, 19901323, 1639064, 15592455
- FRK (fyn related Src family tyrosine kinase): Y497 (neXtProt); PMID 7696183
- EEF2 (eukaryotic translation elongation factor 2): Y265 (UniProt); Y373 (UniProt); PMID 24648518
- YES1 (YES proto-oncogene 1, Src family tyrosine kinase): Y537 (UniProt); PMID 18691976
- JUN (Jun proto-oncogene, AP-1 transcription factor subunit): Y170 (RLIMS-P); Y26 (RLIMS-P); PMID 16740711, 19818398
- SRC (SRC proto-oncogene, non-receptor tyrosine kinase): Y530 (HPRD); Y530 (neXtProt); Y530 (SIGNOR); Y530 (UniProt); PMID 12387813, 12468645, 7678701, 9208935, 11007774, 17855352, 18614016, 19307596
- PECAM1 (platelet and endothelial cell adhesion molecule 1): Y713 (neXtProt); PMID 9624175
- GSN (gelsolin): Y358 (HPRD); Y35 (HPRD); Y414 (HPRD); Y552 (HPRD); Y600 (HPRD); PMID 10210201
- HCK (HCK proto-oncogene, Src family tyrosine kinase): Y522 (HPRD); PMID 11976726
- MAPK15 (mitogen-activated protein kinase 15): T175 (HPRD); Y177 (HPRD); PMID 11875070
- PTPRC (protein tyrosine phosphatase receptor type C): Y1218 (SIGNOR); PMID 7507203
- FYN (FYN proto-oncogene, Src family tyrosine kinase): Y531 (HPRD); Y528 (HPRD); Y476 (HPRD); Y531 (UniProt); PMID 18691976, 1985196, 1699196
- PIP5K1C (phosphatidylinositol-4-phosphate 5-kinase type 1 gamma): Y649 (UniProt); PMID 15738269
- PXN (paxillin): Y40 (HPRD); Y88 (HPRD); PMID 11695992, 17389395, 18707149
- AR (androgen receptor): Y225 (UniProt); Y269 (UniProt); Y309 (UniProt); Y348 (UniProt); Y359 (UniProt); Y364 (UniProt); Y365 (UniProt); Y395 (UniProt); Y535 (UniProt); Y552 (UniProt); Y916 (UniProt); PMID 17045208
- FGR (FGR proto-oncogene, Src family tyrosine kinase): Y523 (HPRD); Y523 (neXtProt); PMID 7515063, 8612628
- LYN (LYN proto-oncogene, Src family tyrosine kinase): Y508 (HPRD); Y508 (neXtProt); Y508 (SIGNOR); Y508 (UniProt); PMID 16497976, 18452278, 18669648, 18691976, 19651622, 19901323, 20068231, 8612628, 1722201, 7935444, 15626731, 15592455
